Pathway figure: Effect of AGE on plaque formation
Paper: Mechanisms underlying the attenuation of chronic inflammatory diseases by aged garlic extract: Involvement of the activation of AMP-activated protein kinase. Satomi Miki, et al. Exp Ther Med. 2020 Feb;19(2):1462-1467. PMC6966139, F1
Possible Homo sapiens genes, matched automatically to the figure's text: PRKAG2, PRKAA1, PRKAA2, PRKAB1, PRKAB2, PRKAG1, PRKAG3, TNF, CRP

Caption: Effect of AGE on plaque formation. AGE inhibits the TLR signaling pathway by activating AMPK and consequently suppresses the production of TNF-α and CRP in the liver. The reduction of pro-inflammatory cytokines decreases the infiltration of immune cells into the artery wall, which in turn suppresses plaque formation. AGE, aged garlic extract; AMPK, AMP-activated protein kinase; CRP, C-reactive protein; DAMPs, damage-associated molecular patterns; oxLDL, oxidized low-density lipoprotein; TLRs, Toll-like receptors; TNF-α, tumor necrosis factor-α; VSMCs, vascular smooth muscle cells.
